Possible Homo sapiens genes, matched automatically to the figure's text: MAPK3, MAPK14, MAPK13, MAPK1, MAPK12, MAPK11, HSPA1A, TLR7, TLR6, TLR5, TNF, TLR9, TLR4, TLR10, TLR8, MAPK10, MAPK8, MAPK9, TLR3, TLR1, TLR2

Caption: Schematic diagram of the effects of carbon monoxide on the cardiovascular system. Carbon monoxide (CO) can influence the cardiovascular system through (1) the vasodilatory effect, (2) anti-apoptotic activity, and (3) immune-modulation mechanisms. The roles of CO in the cardiovascular system may be executed in conjunction with other gasotransmitters, such as nitric oxide (NO) and hydrogen sulfide (H2S). The possibility of action on the cardiovascular system is represented by the dotted line. The upward pointing arrow and the downward pointing arrow mean activation and inhibition for each pathway, respectively.
Paper: Therapeutic Aspects of Carbon Monoxide in Cardiovascular Disease. Hyuk-Hoon Kim, et al. Int J Mol Sci. 2018 Aug;19(8):2381. PMC6121498, Figure 1
Pathway figure: Carbon monoxide on the cardiovascular system
